ZDB-PUB-181221-1 npl in sialic acid catabolism
Organism: Danio rerio
Type: Gene Ontology causal activity model
Gene products: npl

Activities:
1. activity of npl [PMID 30568043]
   is causally upstream of or within N-acetylneuraminate catabolic process [PMID 30568043]